Nitric oxide reduction in Escherichia coli O157:H7 (strain EC4115 / EHEC)

Class: Nitrogen metabolism

Member: Anaerobic nitric oxide reductase transcription regulator NorR, gene norR (ECH74115_3958), UniProt B5Z370
  Function: Required for the expression of anaerobic nitric oxide (NO) reductase, acts as a transcriptional activator for at least the norVW operon. Activation also requires sigma-54.
  Evidence for the pathway: by sequence model
Member: Nitric oxide reductase FlRd-NAD(+) reductase, gene norW (ECH74115_3961), UniProt B5Z372, EC 1.18.1.-
  2 reduced [nitric oxide reductase rubredoxin domain] + NAD(+) + H(+) = 2 oxidized [nitric oxide reductase rubredoxin domain] + NADH [RHEA:42960]
  Cofactors: FAD
  Location: Cytoplasm
  Function: One of at least two accessory proteins for anaerobic nitric oxide (NO) reductase. Reduces the rubredoxin moiety of NO reductase.
  Evidence for the pathway: by sequence model
